chrysanthemyl diphosphate synthase
EC 2.5.1.67
Class: Transferases > Transferring alkyl or aryl groups, other than methyl groups > Transferring alkyl or aryl groups, other than methyl groups (only sub-subclass identified to date)
Systematic name: prenyl-diphosphate:prenyl-diphosphate prenyltransferase (chrysanthemyl-diphosphate-forming)
Also called: CPPase; dimethylallyl-diphosphate:dimethylallyl-diphosphate dimethylallyltransferase (chrysanthemyl-diphosphate-forming)

Reaction:
- 2 prenyl diphosphate = diphosphate + chrysanthemyl diphosphate

Reactions in KEGG:
- 2 Dimethylallyl diphosphate <=> Diphosphate + Chrysanthemyl diphosphate (R08948)

Substrates:
- prenyl diphosphate

Products:
- diphosphate; chrysanthemyl diphosphate

Comment:
- Requires a divalent metal ion for activity, with Mg2+ being better than Mn2+ [1]. Chrysanthemyl diphosphate is a monoterpene with a non-head-to-tail linkage. It is unlike most monoterpenoids, which are derived from geranyl diphosphate and have isoprene units that are linked head-to-tail. The mechanism of its formation is similar to that of the early steps of {terp/squalphyto::squalene and phytoene biosynthesis}. Chrysanthemyl diphosphate is the precursor of chrysanthemic acid, the acid half of the pyrethroid insecticides found in chrysanthemums.

Orthologs:
- chrysanthemyl/lavandulyl diphosphate synthase / chrysanthemol synthase (CDS, FDS-5, K29095)

History:
- EC 2.5.1.67 created 2007

References:
- Rivera SB et al. Chrysanthemyl diphosphate synthase: isolation of the gene and characterization of the recombinant non-head-to-tail monoterpene synthase from Chrysanthemum cinerariaefolium. Proc Natl Acad Sci U S A 98:4373-8 (2001) PMID:11287653
- Erickson HK and Poulter CD. Chrysanthemyl diphosphate synthase. The relationship among chain elongation, branching, and cyclopropanation reactions in the isoprenoid biosynthetic pathway. J Am Chem Soc 125:6886-8 (2003) PMID:12783539
